An enzyme

[Reaction]
* Hydrolysis of (1->6)-alpha-D-glucosidic branch linkages in glycogen phosphorylase limit dextrin

[Reactions in KEGG]
* Starch + H2O <=> Amylose + alpha-D-Glucose (R02109)
* Starch + H2O <=> 1,4-alpha-D-Glucan + alpha-D-Glucose (R06158)

The enzyme described above: amylo-alpha-1,6-glucosidase
EC 3.2.1.33
Class: Hydrolases > Glycosylases > Glycosidases, i.e. enzymes that hydrolyse O- and S-glycosyl compounds
Systematic name: glycogen phosphorylase-limit dextrin 6-alpha-glucohydrolase
Also called: amylo-1,6-glucosidase; dextrin 6-alpha-D-glucosidase; amylopectin 1,6-glucosidase; dextrin-1,6-glucosidase; glycogen phosphorylase-limit dextrin alpha-1,6-glucohydrolase

[Comment]
* This enzyme hydrolyses an unsubstituted glucose unit linked by an alpha(1->6) bond to an alpha(1->4) glucose chain. The enzyme activity found in mammals and yeast is in a polypeptide chain containing two active centres. The other activity is similar to that of EC 2.4.1.25 (4-alpha-glucanotransferase), which acts on the glycogen phosphorylase limit dextrin chains to expose the single glucose residues, which the 6-alpha-glucosidase activity can then hydrolyse. Together, these two activities constitute the glycogen debranching system.

[Orthologs]
* glycogen debranching enzyme (AGL, K01196): human AGL; budding yeast GDB1

[History]
* EC 3.2.1.33 created 1965, modified 2000

[References]
* Brown DH and Brown BI. Enzymes of glycogen debranching: Amylo-1,6-glucosidase (I) and oligo-1,4->1,4-glucanotransferase (II). Methods Enzymol 8:515-524 (1966)
* Lee EY et al. Purification and properties of yeast amylo-1,6-glucosidase--oligo-1,4 leads to 1,4-glucantransferase. Biochemistry 9:2347-55 (1970) PMID:5424210
* Nelson TE et al. Purification and properties of rabbit muscle amylo-1,6-glucosidase-oligo-1,4-1,4-transferase. Biochemistry 8:1419-28 (1969) PMID:5805288
